MNXR95171: ABO blood group (transferase A, alpha 1-3-N-acetylgalactosaminyltransferase; transferase B, alpha 1-3-galactosyltransferase)

Reaction: UDP (MNXM1102128) + Type IB glycolipid (MNXM163600) = UDP-alpha-D-galactose (MNXM1104754) + Type IH glycolipid (MNXM163601)
Not balanced or not checked.

The same reaction in each source database:
- BiGG ABO2g_cho (ABO blood group (transferase A, alpha 1-3-N-acetylgalactosaminyltransferase; transferase B, alpha 1-3-galactosyltransferase)): H+ + UDP C9H11N2O12P2 + Type IB glycolipid = UDPgalactose + Type IH glycolipid
